# deacetoxycephalosporin-C hydroxylase
KEGG ortholog K12745
Symbol: cefF
EC: 1.14.11.26

Reactions catalysed
* Deacetylcephalosporin C + Succinate + CO2 <=> Deacetoxycephalosporin C + 2-Oxoglutarate + Oxygen (R05229)

Pathways
* Penicillin and cephalosporin biosynthesis (map00311)
* Metabolic pathways (map01100)
* Biosynthesis of secondary metabolites (map01110)

Modules
* Cephamycin C biosynthesis, aminoadipate + cycteine + valine => cephamycin C (M00673)

Functional classification
* KEGG Orthology (KO) > Brite Hierarchies > Protein families: metabolism > Polyketide biosynthesis proteins
* Enzymes > 1. Oxidoreductases > 1.14  Acting on paired donors, with incorporation or reduction of molecular oxygen > 1.14.11  With 2-oxoglutarate as one donor, and incorporation of one atom of oxygen into each donor > 1.14.11.26  deacetoxycephalosporin-C hydroxylase
* Polyketide biosynthesis proteins > Nonribosomal peptide tailoring proteins > Others

Cross-references
* GO: 0045442

References
* Baker BJ et al. Deacetoxycephalosporin C hydroxylase of Streptomyces clavuligerus. Purification, characterization, bifunctionality, and evolutionary implication. J Biol Chem 266:5087-93 (1991) PMID:2002049
* Coque JJ et al. Characterization of the cefF gene of Nocardia lactamdurans encoding a 3'-methylcephem hydroxylase different from the 7-cephem hydroxylase. Appl Microbiol Biotechnol 44:605-9 (1996) PMID:8703431
